The Lipophilic Bromo-Guanosine Derivative (LBGD) Family (TC 1.D.94)
============================================================

Transporter Classification Database family. Class 1: Channels/Pores; subclass 1.D: Non-Ribosomally Synthesized Channels.

The Channel-forming Lipophilic Bromo-Guanosine Derivative (LBGD) Family The self-assembly of a lipophilic bromoguanosine derivative (G1) in a planar bilayer membrane is driven by H-bonding and - stacking interactions that can form different nano-structures. The G1 nanostructure is able to bind a bioactive dye like Rose Bengal. In the crystal state, it shows a ribbon type H-bonding pattern and exhibits birefringence in polarized light. The self-assembled nanostructure of G1 can form discrete transmembrane ion channels in biological membrane, enabling transport of potassium ions (Das et al. 2018).